Organism: Chlorobium limicola (strain DSM 245 / NBRC 103803 / 6330)

Sub-pathway: AMP from IMP
Step 1 of 2: Adenylosuccinate synthetase, gene purA (Clim_2196), UniProt B3EGV7, EC 6.3.4.4
  IMP + L-aspartate + GTP = N(6)-(1,2-dicarboxyethyl)-AMP + GDP + phosphate + 2 H(+) [RHEA:15753]
  Cofactors: Mg(2+)
  Location: Cytoplasm
  Function: Plays an important role in the de novo pathway of purine nucleotide biosynthesis. Catalyzes the first committed step in the biosynthesis of AMP from IMP.
  Evidence for the pathway: by sequence model

Pathway: AMP biosynthesis via de novo pathway (purine metabolism) in Chlorobium limicola (strain DSM 245 / NBRC 103803 / 6330).
